Revealing the extracellular function of HMGB1 N-terminal region acetylation assisted by a protein semi-synthesis approach
Revealing the extracellular function of HMGB1 N-terminal region acetylation assisted by a protein semi-synthesis approach. Tongyao Wei, et al. Chem Sci. 2023 Sep 27;14(37):10297-10307. PMC10530822, F5

The proposed outcome for N-terminal acetylation of HMGB1. Circulating bacteria stimulate the JAK/STAT1 signalling pathway. Afterwards, HMGB1 undergoes hyper acetylation, leading to its secretion. In the extracellular environment, N-terminal region acetylation impairs the targeting efficiency of heparin towards HMGB1. On the other hand, acetylation of Lys6 promotes rapid degradation of HMGB1 by thrombin, resulting in cleaved HMGB1 that fails to stimulate more severe inflammatory responses. BioRender was used to generate this figure.
